Participants:
- L-aspartate [L-aspartate(1−)] (outside): CHEBI:29991; formula C4H6NO4, charge -1; SMILES [NH3+][C@@H](CC(=O)[O-])C(=O)[O-]
- L-aspartate [L-aspartate(1−)] (inside): CHEBI:29991; formula C4H6NO4, charge -1; SMILES [NH3+][C@@H](CC(=O)[O-])C(=O)[O-]
Reaction SMILES (left to right): [NH3+][C@@H](CC(=O)[O-])C(=O)[O-]>>[NH3+][C@@H](CC(=O)[O-])C(=O)[O-]
Status: approved, transport across a membrane, chemically balanced.

Enzymes curated in Swiss-Prot (24 proteins, 10 organisms):
- Homo sapiens (Human): SLC38A8, Solute carrier family 38 member 8 (A6NNN8; by similarity); SLC25A14, Brain mitochondrial carrier protein 1 (O95258; experimental; PMID:31356773); UCP2, Dicarboxylate carrier SLC25A8 (P55851; experimental; PMID:24395786); LRRC8A, Volume-regulated anion channel subunit LRRC8A (Q8IWT6; by similarity); PANX1, Pannexin-1 (Q96RD7; by similarity); SLC17A5, Sialin (Q9NRA2; physiological direction left-to-right; experimental; PMID:21781115, PMID:22778404)
- Mus musculus (Mouse): Ucp2, Dicarboxylate carrier UCP2 (P70406; by similarity); Slc38a8, Solute carrier family 38 member 8 (Q5HZH7; experimental; PMID:25451601); Lrrc8a, Volume-regulated anion channel subunit LRRC8A (Q80WG5; by similarity); Slc17a5, Sialin (Q8BN82; physiological direction left-to-right; experimental; PMID:18695252); Panx1, Pannexin-1 (Q9JIP4; experimental; PMID:22311122); Slc25a14, Brain mitochondrial carrier protein 1 (Q9Z2B2; by similarity)
- Bos taurus (Bovine): UCP2, Dicarboxylate carrier UCP2 (Q3SZI5; by similarity)
- Canis lupus familiaris (Dog) (Canis familiaris): UCP2, Dicarboxylate carrier UCP2 (Q9N2J1; by similarity)
- Cyprinus carpio (Common carp): ucp2, Dicarboxylate carrier UCP2 (Q9W725; by similarity)
- Danio rerio (Zebrafish) (Brachydanio rerio): ucp2, Dicarboxylate carrier UCP2 (Q9W720; by similarity)
- Ovis aries (Sheep): SLC17A5, Sialin (Q9MZD1; physiological direction left-to-right; by similarity)
- Pongo abelii (Sumatran orangutan) (Pongo pygmaeus abelii): UCP2, Dicarboxylate carrier UCP2 (Q5R5A8; by similarity); PANX1, Pannexin-1 (Q5REE3; by similarity)
- Rattus norvegicus (Rat): Ucp2, Dicarboxylate carrier UCP2 (P56500; by similarity); Panx1, Pannexin-1 (P60570; by similarity); Lrrc8a, Volume-regulated anion channel subunit LRRC8A (Q4V8I7; curator inference; PMID:28833202); Slc17a5, Sialin (Q5Q0U0; physiological direction left-to-right; by similarity)
- Sus scrofa (Pig): UCP2, Dicarboxylate carrier UCP2 (O97562; by similarity)

Literature: PMID:28193731, PMID:21781115, PMID:24395786, PMID:28833202

These participants make up RHEA:66332: L-aspartate(out) = L-aspartate(in)
